protein-Npi-phosphohistidine---D-mannose phosphotransferase
EC 2.7.1.191
Class: Transferases > Transferring phosphorus-containing groups > Phosphotransferases with an alcohol group as acceptor
Systematic name: protein-Npi-phospho-L-histidine:D-mannose Npi-phosphotransferase
Also called: manXYZ (gene names); mannose PTS permease; EIIMan; Enzyme IIMan

Reaction
[protein]-Npi-phospho-L-histidine + D-mannose[side 1] = [protein]-L-histidine + D-mannose 6-phosphate[side 2]

Reactions in KEGG
Protein N(pi)-phospho-L-histidine + D-Mannose <=> Protein histidine + D-Mannose 6-phosphate (R02630)

Substrates
[protein]-Npi-phospho-L-histidine; D-mannose[side 1]

Products
[protein]-L-histidine; D-mannose 6-phosphate[side 2]

Pathways
Fructose and mannose metabolism (map00051)
Amino sugar and nucleotide sugar metabolism (map00520)
Metabolic pathways (map01100)

Comment
This enzyme is a component (known as enzyme II) of a phosphoenolpyruvate (PEP)-dependent, sugar transporting phosphotransferase system (PTS). The system, which is found only in prokaryotes, simultaneously transports its substrate from the periplasm or extracellular space into the cytoplasm and phosphorylates it. The phosphate donor, which is shared among the different systems, is a phospho-carrier protein of low molecular mass that has been phosphorylated by EC 2.7.3.9 (phosphoenolpyruvate---protein phosphotransferase). Enzyme II, on the other hand, is specific for a particular substrate, although in some cases alternative substrates can be transported with lower efficiency. The reaction involves a successive transfer of the phosphate group to several amino acids within the enzyme before the final transfer to the substrate.

Orthologs
mannose PTS system EIIBCA component (manP, K25814)
mannose PTS system EIIAB component (manX, K02794): E. coli manX
mannose PTS system EIIA component (manXa, K02793)

History
EC 2.7.1.191 created 1972 as EC 2.7.1.69, part transferred 2016 to EC 2.7.1.191

References
Erni B and Zanolari B. The mannose-permease of the bacterial phosphotransferase system. Gene cloning and purification of the enzyme IIMan/IIIMan complex of Escherichia coli. J Biol Chem 260:15495-503 (1985) PMID:2999119
Williams N et al. Pel, the protein that permits lambda DNA penetration of Escherichia coli, is encoded by a gene in ptsM and is required for mannose utilization by the phosphotransferase system. Proc Natl Acad Sci U S A 83:8934-8 (1986) PMID:2947241
Erni B et al. The mannose permease of Escherichia coli consists of three different proteins. Amino acid sequence and function in sugar transport, sugar phosphorylation, and penetration of phage lambda DNA. J Biol Chem 262:5238-47 (1987) PMID:2951378
Stolz B et al. The mannose transporter of Escherichia coli. Structure and function of the IIABMan subunit. J Biol Chem 268:27094-9 (1993) PMID:8262947
Rhiel E et al. The mannose transporter of Escherichia coli K12: oligomeric structure, and function of two conserved cysteines. Biol Chem Hoppe Seyler 375:551-9 (1994) PMID:7811395
Huber F and Erni B. Membrane topology of the mannose transporter of Escherichia coli K12. Eur J Biochem 239:810-7 (1996) PMID:8774730
